MNXR177184: RXN-8336.c

Reaction: cis-caffeic acid (MNXM1370995) = (E)-caffeate (MNXM1370997) + H(+) (MNXM1)
Mass and charge balanced.
EC numbers: 5.2.-.-; 5.2.1.-

The same reaction in each source database:
- ModelSEED rxn24826 (RXN-8336.c): Caffeate = (2Z)-3-(3,4-dihydroxyphenyl)prop-2-enoic acid
- ModelSEED rxn31791 (RXN-8336; rxn1348_m): Caffeate = (2Z)-3-(3,4-dihydroxyphenyl)prop-2-enoic acid
